TSSK6
Organism: Homo sapiens
Identifier: Q9BXA6
Protein name: Testis-specific serine/threonine-protein kinase 6

Regulation collected from pathway and interaction resources:
1. NR1I2 (Nuclear receptor subfamily 1 group I member 2) induces transcription of TSSK6 [HTRI, HTRIdb, DoRothEA confidence D; PMID 19129222]
2. Binding partners, no direction known: CDC37 [HINT, IntAct; PMID 32707033, 33961781, 25036637]; HSP90AA1 [BioGRID, HINT, IntAct, Lit-BM-17; PMID 15870294, 32707033, 33961781, 25036637, 22939624]; HSP90AB1 [HINT, HPRD, IntAct, Lit-BM-17, SPIKE; PMID 15870294, 32707033, 33961781, 22939624, 17145710]; HSPA1A [HPRD, SPIKE; PMID 15870294, 17145710]; HSPA8 [HPRD, SPIKE; PMID 15870294, 17145710]

Intercellular roles and location: intracellular, receptor, transmembrane